Kluyveromyces_marxianus-GEM: Valine, leucine and isoleucine biosynthesis
Organism: Kluyveromyces marxianus
20 reactions and 12 genes.

1. (S)-2-Acetolactate pyruvate-lyase (carboxylating), EC 2.2.1.6
   (S)-2-acetolactate + TDP ⇌ 2-(alpha-hydroxyethyl)thiamine diphosphate + 2 H+ + pyruvate  (mitochondrion)
   Genes: ILV2 [KLMA_30105] or ILV6 [KLMA_30148]

2. pyruvate:2-oxobutanoate acetaldehydetransferase (decarboxylating), EC 2.2.1.6
   2-oxobutanoate + H+ + pyruvate → (S)-2-acetyl-2-hydroxybutanoate + CO2  (mitochondrion)
   Genes: ILV6 [KLMA_30148] and ILV2 [KLMA_30105]

3. (S)-2-Aceto-2-hydroxybutanoate:NADP+ oxidoreductase (isomerizing), EC 1.1.1.86, 5.4.99.3
   (S)-2-acetyl-2-hydroxybutanoate ⇌ (R)-3-hydroxy-3-methyl-2-oxopentanoate  (mitochondrion)
   Genes: ILV5 [KLMA_30631]

4. (R)-2,3-Dihydroxy-3-methylpentanoate:NADP+ oxidoreductase (isomerizing), EC 1.1.1.86
   (2R,3R)-2,3-dihydroxy-3-methylpentanoate + NADP(+) ⇌ (R)-3-hydroxy-3-methyl-2-oxopentanoate + H+ + NADPH  (mitochondrion)
   Genes: ILV5 [KLMA_30631]

5. L-Valine:tRNAVal ligase (AMP-forming), EC 6.1.1.9
   ATP + L-valine + tRNA(Val), cytoplasmic → AMP + diphosphate + Val-tRNA(Val)  (cytoplasm)
   Genes: VAS1 [KLMA_50431]

6. L-Valine:tRNAVal ligase (AMP-forming), EC 6.1.1.9
   ATP + L-valine + tRNA(Val), mitochondrial → AMP + diphosphate + Val-tRNA(Val)  (mitochondrion)
   Genes: VAS1 [KLMA_50431]

7. (2R,3S)-3-methylmalate:NAD+ oxidoreductase, EC 1.1.1.85
   2-oxobutanoate + CO2 + NADH → D-erythro-3-methylmalate + NAD  (cytoplasm)
   Genes: LEU2 [KLMA_20483]

8. (2R,3S)-3-methylmalate:NAD+ oxidoreductase, EC 1.1.1.85
   2-oxobutanoate + CO2 + NADH → D-erythro-3-methylmalate + NAD  (mitochondrion)
   Genes: LEU2 [KLMA_20483]

9. acetyl-CoA:3-methyl-2-oxobutanoate C-acetyltransferase (thioester-hydrolysing, carboxymethyl-forming);, EC 2.3.3.13
   3-methyl-2-oxobutanoate [cytoplasm] + acetyl-CoA [cytoplasm] + H2O [cytoplasm] → 2-isopropylmalate [cytoplasm] + CoA [cytoplasm] + H+ [extracellular]
   Genes: LEU4 [KLMA_50402] or LEU4 [KLMA_60226]

10. L-Isoleucine:tRNA(Ile) ligase (AMP-forming), EC 6.1.1.5
   ATP + L-isoleucine + tRNA(Ile), cytoplasmic → AMP + diphosphate + Ile-tRNA(Ile)  (cytoplasm)
   Genes: ILS1 [KLMA_80369] or ISM1 [KLMA_60393]

11. L-Leucine:tRNA(Leu) ligase (AMP-forming), EC 6.1.1.4
   ATP + L-leucine + tRNA(Leu), cytoplasmic → AMP + diphosphate + Leu-tRNA(Leu)  (cytoplasm)
   Genes: CDC60 [KLMA_70017] or NAM2 [KLMA_70077]

12. 3-Isopropylmalate hydro-lyase, EC 4.2.1.33
   (2R,3S)-3-isopropylmalate ⇌ 2-isopropylmaleic acid + H2O  (mitochondrion)
   Genes: LEU1 [KLMA_50154]

13. 2-Isopropylmalate hydro-lyase, EC 4.2.1.33
   2-isopropylmalate ⇌ 2-isopropylmaleic acid + H2O  (mitochondrion)
   Genes: LEU1 [KLMA_50154]

14. 3-Isopropylmalate:NAD+ oxidoreductase, EC 1.1.1.85
   (2R,3S)-3-isopropylmalate + NAD ⇌ (2S)-2-isopropyl-3-oxosuccinate + H+ + NADH  (mitochondrion)
   Genes: LEU2 [KLMA_20483]

15. (2S)-2-isopropyl-3-oxosuccinate[m]=>4-methyl-2-oxopentanoate[m]+carbon dioxide[m]
   (2S)-2-isopropyl-3-oxosuccinate + H+ → 4-methyl-2-oxopentanoate + CO2  (mitochondrion)
   Genes: LEU2 [KLMA_20483]

16. (R)-2,3-Dihydroxy-3-methylbutanoate:NADP+ oxidoreductase (isomerizing), EC 1.1.1.86
   (R)-2,3-dihydroxy-3-methylbutanoate + NADP(+) ⇌ 3-hydroxy-3-methyl-2-oxobutanoic acid + H+ + NADPH  (mitochondrion)
   Genes: ILV5 [KLMA_30631]

17. (S)-2-Acetolactate methylmutase, EC 1.1.1.86, 5.4.99.3
   (S)-2-acetolactate ⇌ 3-hydroxy-3-methyl-2-oxobutanoic acid  (mitochondrion)
   Genes: ILV5 [KLMA_30631]

18. (R)-2,3-Dihydroxy-3-methylbutanoate hydro-lyase, EC 4.2.1.9
   (R)-2,3-dihydroxy-3-methylbutanoate → 3-methyl-2-oxobutanoate + H2O  (mitochondrion)
   Genes: ILV3 [KLMA_40259]

19. acetyl-CoA:3-methyl-2-oxobutanoate C-acetyltransferase (thioester-hydrolysing, carboxymethyl-forming);, EC 2.3.3.13
   3-methyl-2-oxobutanoate + acetyl-CoA + H2O → 2-isopropylmalate + CoA + H+  (mitochondrion)
   Genes: LEU4 [KLMA_50402] or LEU4 [KLMA_60226]

20. (R)-2,3-Dihydroxy-3-methylpentanoate hydro-lyase, EC 4.2.1.9
   (2R,3R)-2,3-dihydroxy-3-methylpentanoate → (S)-3-methyl-2-oxopentanoate + H2O  (mitochondrion)
   Genes: ILV3 [KLMA_40259]